Automatic matches of the figure's words to Homo sapiens gene names (unchecked): JAK2, COX15, HTR2B, STAT3, MTOR, DVL3, SRC

Caption: Proposed pathways and molecular interactions for ARI's anticancer effects. Pathways are color‐coded to represent their primary functional role: Blue denotes cell survival and apoptosis, orange indicates drug resistance, green highlights cell cycle and transcriptional regulation, and pink represents signaling and proliferation pathways. Figure created by authors in Lucidchart. Abbreviations: β‐catenin, Beta‐Catenin; AMPK, AMP‐Activated Protein Kinase; BCL‐2, B‐Cell Leukemia/Lymphoma 2 protein; c‐Myc, Cellular Myelocytomatosis Oncogene; COX15, Cytochrome C Oxidase Assembly Homolog; DVL3, Disheveled Segment Polarity Protein 3; ER, Endoplasmic Reticulum; ERK, Extracellular Signal‐Regulated Kinases; HTR2B, 5‐Hydroxytryptamine Receptor 2B; JAK2/STAT5, Janus Kinase 2/Signal Transducer and Activator of Transcription 5; MMP‐2, Matrix Metallopeptidase 2; MMP‐9, Matrix Metallopeptidase 9; NF‐κB, Nuclear Factor Kappa‐Light‐Chain‐Enhancer of Activated B Cells; Nrf2, Nuclear Factor Erythroid 2–Related Factor 2; P‐gp (ABCB1), P‐Glycoprotein (ATP Binding Cassette Subfamily B Member 1); PI3K/AKT/mTOR, Phosphoinositide 3‐Kinases/AKT Serine/Threonine Kinase/Mammalian Target of Rapamycin; ROS, Reactive Oxygen Species; Src, Src Family Kinases STAT3, Signal Transducer and Activator of Transcription 3; Wnt, Wingless‐Related Integration Site
Paper: From Psychiatry to Oncology: Exploring the Anti‐Neoplastic Mechanisms of Aripiprazole and Its Potential Use in Cancer Treatment. Liam A. O'Callaghan, et al. Pharmacol Res Perspect. 2025 Feb;13(1). PMC11821285, F3
Pathway figure: Proposed pathways and molecular interactions for ARI's anticancer effects
